Data on one enzyme class from the literature (BRENDA) (part 7 of 12)
Reaction: Thiol-dependent hydrolysis of ester, thioester, amide, peptide and isopeptide bonds formed by the C-terminal Gly of ubiquitin (a 76-residue protein attached to proteins as an intracellular targeting signal)

Enzyme: EC 3.4.19.12: ubiquitinyl hydrolase 1.
Names used in Homo sapiens: peptidase classification: clan CA, family C12, Merops ID: C12.001 [Wilkinson 1998]; UCH [Larsen 1996, Nishikawa 2003, Fang 2010]; UBPY [Naviglio 1998]; deubiquinating isopeptidase T [Gabriel 2002]; ubiquitin C-terminal hydrolase L1 [Son 2003, Case 2006, Sakurai 2006, Schweitzer 2006, Gong 2007, Kabuta 2008, Bheda 2009a, Bishop 2016, Kang 2018]; UCH-L1 [Son 2003, Naito 2006, Case 2006, Liu 2003, Choi 2004, Sakurai 2006, Das 2006, Solano 2000, Miyoshi 2006, Lansbury 2006, Bifsha 2007, Gong 2007, Kabuta 2008, Meray 2007, Toda 2007, Rolen 2006, Raichur 2006, Carmine Belin 2007, Tanaka 2008, Wang 2008, Rolen 2009, Meyer-Schwesinger 2009, Setsuie 2009, Kim 2009, Fang 2010]; UCH-L1 [Andersson 2009, Weber 2009, Papa 2010, Henderson 2010, Ma 2010, Iizuka 2010, Mitsui 2010, Liu 2009b, Koharudin 2010, Boudreaux 2010, Pang 2014, Kabuta 2013, Bishop 2014, Diaz-Arrastia 2014, Song 2018, Bishop 2016, Kang 2018]; UCHL1 [Son 2003, Shen 2006, Facheris 2005, Takami 2007, Schweitzer 2006, Carolan 2006, Ha 2006, Yu 2008, Li 2010, Wu 2010, Lewis 2010, Seliger 2009a, Zetterberg 2010, Boudreaux 2010, Day 2010, Davies 2012, Zheng 2015, Boudreaux 2012, Toliczenko-Bernatowicz 2018]; ubiquitin carboxyl-terminal hydrolase L1 [Naito 2006, Choi 2004, Takami 2007, Carolan 2006, Yu 2008, Andersson 2009, Li 2010, Seliger 2009b]; the enzyme belongs to the family of ubiquitin-specific processing enzymes [Case 2006]; UCH-L3 [Liu 2003, Hassiepen 2007, Hirayama 2007, Miyoshi 2006, Roth 2007, Drag 2008, Setsuie 2009, Fang 2010]; AMSH [McCullough 2004]; associated molecule with the SH3-domain of STAM [McCullough 2004]; ubiquitin isopeptidase [McCullough 2004]; ubiquitin carboxy-terminal hydrolase L1 [Manago 2005, Solano 2000, Carmine Belin 2007, Ha 2006, Zetterberg 2010, Boudreaux 2010]; UCH L1 [Manago 2005, Alexander-Kaufman 2006, Bheda 2009a]; ubiquitin C-terminal hydrolase-1 [Barrachina 2006]; UCHL-1 [Barrachina 2006]; UCHL-3 [Barrachina 2006]; PGP9.5 [Das 2006]; ubiquitin C-terminal hydrolase [Das 2006, Bifsha 2007, Raichur 2006, Fang 2010, Papa 2010]; ubiquitin hydrolase [Das 2006, Boudreaux 2010]; ubiquitin carboxyl-terminal hydrolase-L1 [Shen 2006, Weber 2009]; ubiquitin hydrolase UCH-L3 [Misaghi 2005]; Ubiquitin C-terminal hydrolase UCH37 [Wicks 2005]; UCH37 [Wicks 2005, Wicks 2006, Rolen 2006, Yao 2006, Yao 2008, Nishio 2009, Fang 2010]; ubiquitin carboxyterminal hydrolase L3 [Hassiepen 2007]; de-ubiquitinating enzyme [Wicks 2006]; DUB [Wicks 2006, Yao 2006]; ubiquitin C-terminal hydrolase 37 [Wicks 2006]
Names used in Homo sapiens: ubiquitin C-terminal hydrolase-L3 [Hirayama 2007]; ubiquitin carboxy-terminal hydrolase-L1 [Miyoshi 2006]; ubiquitin carboxy-terminal hydrolase-L3 [Miyoshi 2006]; ubiquitin carboxyhydrolase L3 [Roth 2007]; PGP9.5.1 [Gong 2007]; ubiquitin C-terminal hydrolase-L1 [Meray 2007, Rolen 2009, Meyer-Schwesinger 2009, Kim 2009, Henderson 2010, Ma 2010, Liu 2009b, Pang 2014, Song 2018]; ubiquitin C-terminal hydrorase-L1 [Toda 2007]; ubiquitin carboxyl-terminal hydrolase isozyme L1 [Toda 2007, Tanaka 2008]; C-terminal hydrolases UCHL3 [Rolen 2006]; PGP 9.5 [Rolen 2006, Day 2010]; Uchl3 [Rolen 2006, Song 2014, Boudreaux 2012]; deubiquitinating enzyme [Yao 2006]; ubiquitin carboxy-terminal hydrolase [Yao 2006]; ubiquitin carboxyl terminal hydrolase L1 [Ha 2006]; Iso-T [Drag 2008]; isopeptidase T [Drag 2008]; OTU-1 [Drag 2008]; ovarian tumour 1 [Drag 2008]; ubiquitin C-terminal hydrolase L3 [Drag 2008]; ubiquitin carboxy terminal hydrolase-L1 [Wang 2008, Setsuie 2009]; A20 [Enesa 2008]; Cezanne [Enesa 2008]; BAP1 [Misaghi 2009]; BRCA1-associated protein-1 [Misaghi 2009]; C-terminal ubiquitin hydrolase [Misaghi 2009]; ubiquitin carboxy terminal hydrolase-L3 [Setsuie 2009]; UCH-L5 [Nishio 2009]; the enzymes belong to the deubiquitinating enzymes of the protease superfamily, and are cysteine peptidases of subfamily ubiquitin C-terminal hydrolases, UCHs, overview [Fang 2010]; Ub isopeptidase [Fang 2010]; UCH-L1 is a member of the family of ubiquitin C-terminal hydrolases [Andersson 2009]; ubiquitin carboxyl terminal esterase L1 [Weber 2009]; ubiquitin carboxyl-terminal hydrolase 44 [Kang 2010]; ubiquitin-specific protease 44 [Kang 2010]; USP44 [Kang 2010]; ubiquitin C terminal hydrolase 1 [Lewis 2010]; ubiquitin carboxyl terminal hydrolase 1 [Seliger 2009a]; ubiquitin carboxyl-terminal hydrolase 1 [Seliger 2009a, Toliczenko-Bernatowicz 2018]; UCH-L1 is a member of the ubiquitin C-terminal hydrolases, UCH [Iizuka 2010]; ubiquitin-C-terminal hydrolase L1 [Mitsui 2010]; UCHL1/PGP 9.5 [Day 2010]; USP22 [Chipumuro 2012]; UCHL5N240 [Boudreaux 2012]; ubiquitin carboxyl terminal hydrolase-L1 [Wang 2016]; ubiquitin carboxyl-terminal hydrolase-L5 [Nan 2016]; UCHL5 [Nan 2016]; OTUB1 [Sivakumar 2021]; OTUB2 [Sivakumar 2021]; Otubain-1 [Sivakumar 2021]; Otubain-2 [Sivakumar 2021]

References:
[Wilkinson 1998] Wilkinson, K.D. Ubiquitin C-terminal hydroase (1998), Handbook of proteolytic enzymes (Barrett, A. J. , Rawlings, N. D. , Woessner, J. F. , eds. ) Academic Press, , 660-663.
[Larsen 1996] Larsen, C.N.; Price, J.S.; Wilkinson, K.D. Substrate binding and catalysis by ubiquitin C-terminal hydrolases: identification of two active site residues (1996), Biochemistry, 35, 6735-6744.
[Naviglio 1998] Naviglio, S.; Mattecucci, C.; Matoskova, B.; Nagase, T.; Nomura, N.; Di Fiore, P.P.; Draetta, G.F. UBPY: a growth-regulated human ubiquitin isopeptidase (1998), EMBO J., 17, 3241-3250.
[Gabriel 2002] Gabriel, J.M.; Lacombe, T.; Carobbio, S.; Paquet, N.; Bisig, R.; Cox, J.A.; Jaton, J.C. Zinc is required for the catalytic activity of the human deubiquitinating isopeptidase T (2002), Biochemistry, 41, 13755-13766.
[Nishikawa 2003] Nishikawa, K.; Li, H.; Kawamura, R.; Osaka, H.; Wang, Y.L.; Hara, Y.; Hirokawa, T.; Manago, Y.; Amano, T.; Noda, M.; Aoki, S.; Wada, K. Alterations of structure and hydrolase activity of parkinsonism-associated human ubiquitin carboxyl-terminal hydrolase L1 variants (2003), Biochem. Biophys. Res. Commun., 304, 176-183.
[Son 2003] Son, O.L.; Kim, H.T.; Ji, M.H.; Yoo, K.W.; Rhee, M.; Kim, C.H. Cloning and expression analysis of a Parkinson's disease gene, uch-L1, and its promoter in zebrafish (2003), Biochem. Biophys. Res. Commun., 312, 601-607.
[Naito 2006] Naito, S.; Mochizuki, H.; Yasuda, T.; Mizuno, Y.; Furusaka, M.; Ikeda, S.; Adachi, T.; Shimizu, H.M.; Suzuki, J.; Fujiwara, S.; Okada, T.; Nishikawa, K.; Aoki, S.; Wada, K. Characterization of multimetric variants of ubiquitin carboxyl-terminal hydrolase L1 in water by small-angle neutron scattering (2006), Biochem. Biophys. Res. Commun., 339, 717-725.
[Case 2006] Case, A.; Stein, R.L. Mechanistic studies of ubiquitin C-terminal hydrolase L1 (2006), Biochemistry, 45, 2443-2452.
[Liu 2003] Liu, Y.; Lashuel, H.A.; Choi, S.; Xing, X.; Case, A.; Ni, J.; Yeh, L.A.; Cuny, G.D.; Stein, R.L.; Lansbury, P.T., Jr. Discovery of inhibitors that elucidate the role of UCH-L1 activity in the H1299 lung cancer cell line (2003), Chem. Biol., 10, 837-846.
[Choi 2004] Choi, J.; Levey, A.I.; Weintraub, S.T.; Rees, H.D.; Gearing, M.; Chin, L.S.; Li, L. Oxidative modifications and down-regulation of ubiquitin carboxyl-terminal hydrolase L1 associated with idiopathic Parkinson's and Alzheimer's diseases (2004), J. Biol. Chem., 279, 13256-13264.
[McCullough 2004] McCullough, J.; Clague, M.J.; Urbe, S. AMSH is an endosome-associated ubiquitin isopeptidase (2004), J. Cell Biol., 166, 487-492.
[Sakurai 2006] Sakurai, M.; Ayukawa, K.; Setsuie, R.; Nishikawa, K.; Hara, Y.; Ohashi, H.; Nishimoto, M.; Abe, T.; Kudo, Y.; Sekiguchi, M.; Sato, Y.; Aoki, S.; Noda, M.; Wada, K. Ubiquitin C-terminal hydrolase L1 regulates the morphology of neural progenitor cells and modulates their differentiation (2006), J. Cell Sci., 119, 162-171.
[Manago 2005] Manago, Y.; Kanahori, Y.; Shimada, A.; Sato, A.; Amano, T.; Sato-Sano, Y.; Setsuie, R.; Sakurai, M.; Aoki, S.; Wang, Y.L.; Osaka, H.; Wada, K.; Noda, M. Potentiation of ATP-induced currents due to the activation of P2X receptors by ubiquitin carboxy-terminal hydrolase L1 (2005), J. Neurochem., 92, 1061-1072.
[Barrachina 2006] Barrachina, M.; Castano, E.; Dalfo, E.; Maes, T.; Buesa, C.; Ferrer, I. Reduced ubiquitin C-terminal hydrolase-1 expression levels in dementia with Lewy bodies (2006), Neurobiol. Dis., 22, 265-273.
[Das 2006] Das, C.; Hoang, Q.Q.; Kreinbring, C.A.; Luchansky, S.J.; Meray, R.K.; Ray, S.S.; Lansbury, P.T.; Ringe, D.; Petsko, G.A. Structural basis for conformational plasticity of the Parkinson's disease-associated ubiquitin hydrolase UCH-L1 (2006), Proc. Natl. Acad. Sci. USA, 103, 4675-4680.
[Solano 2000] Solano, S.M.; Miller, D.W.; Augood, S.J.; Young, A.B.; Penney, J.B. Expression of alpha-synuclein, parkin, and ubiquitin carboxy-terminal hydrolase L1 mRNA in human brain: genes associated with familial Parkinsons disease (2000), Ann. Neurol., 47, 201-210.
[Shen 2006] Shen, H.; Sikorska, M.; Leblanc, J.; Walker, P.R.; Liu, Q.Y. Oxidative stress regulated expression of ubiquitin carboxyl-terminal hydrolase-L1: role in cell survival (2006), Apoptosis, 11, 1049-1059.
[Misaghi 2005] Misaghi, S.; Galardy, P.J.; Meester, W.J.; Ovaa, H.; Ploegh, H.L.; Gaudet, R. Structure of the ubiquitin hydrolase UCH-L3 complexed with a suicide substrate (2005), J. Biol. Chem., 280, 1512-1520.
[Alexander-Kaufman 2006] Alexander-Kaufman, K.; James, G.; Sheedy, D.; Harper, C.; Matsumoto, I. Differential protein expression in the prefrontal white matter of human alcoholics: a proteomics study (2006), Mol. Psychiatry, 11, 56-65.
[Facheris 2005] Facheris, M.; Strain, K.J.; Lesnick, T.G.; de Andrade, M.; Bower, J.H.; Ahlskog, J.E.; Cunningham, J.M.; Lincoln, S.; Farrer, M.J.; Rocca, W.A.; Maraganore, D.M. UCHL1 is associated with Parkinsons disease: A case-unaffected sibling and case-unrelated control study (2005), Neurosci. Lett., 381, 131-134.
[Wicks 2005] Wicks, S.J.; Haros, K.; Maillard, M.; Song, L.; Cohen, R.E.; Dijke, P.T.; Chantry, A. The deubiquitinating enzyme UCH37 interacts with Smads and regulates TGF-beta signalling (2005), Oncogene, 24, 8080-8084.
[Hassiepen 2007] Hassiepen, U.; Eidhoff, U.; Meder, G.; Bulber, J.F.; Hein, A.; Bodendorf, U.; Lorthiois, E.; Martoglio, B. A sensitive fluorescence intensity assay for deubiquitinating proteases using ubiquitin-rhodamine110-glycine as substrate (2007), Anal. Biochem., 371, 201-207.
[Takami 2007] Takami, Y.; Nakagami, H.; Morishita, R.; Katsuya, T.; Cui, T.X.; Ichikawa, T.; Saito, Y.; Hayashi, H.; Kikuchi, Y.; Nishikawa, T.; Baba, Y.; Yasuda, O.; Rakugi, H.; Ogihara, T.; Kaneda, Y. Ubiquitin carboxyl-terminal hydrolase L1, a novel deubiquitinating enzyme in the vasculature, attenuates NF-kappaB activation (2007), Arterioscler. Thromb. Vasc. Biol., 27, 2184-2190.
[Schweitzer 2006] Schweitzer, K.; Decker, E.; Zhu, L.; Miller, R.E.; Mirra, S.S.; Spina, S.; Ghetti, B.; Wang, M.; Murrell, J. Aberrantly regulated proteins in frontotemporal dementia (2006), Biochem. Biophys. Res. Commun., 348, 465-472.
[Wicks 2006] Wicks, S.J.; Grocott, T.; Haros, K.; Maillard, M.; ten Dijke, P.; Chantry, A. Reversible ubiquitination regulates the Smad/TGF-beta signalling pathway (2006), Biochem. Soc. Trans., 34, 761-763.
[Hirayama 2007] Hirayama, K.; Aoki, S.; Nishikawa, K.; Matsumoto, T.; Wada, K. Identification of novel chemical inhibitors for ubiquitin C-terminal hydrolase-L3 by virtual screening (2007), Bioorg. Med. Chem., 15, 6810-6818.
[Carolan 2006] Carolan, B.J.; Heguy, A.; Harvey, B.G.; Leopold, P.L.; Ferris, B.; Crystal, R.G. Up-regulation of expression of the ubiquitin carboxyl-terminal hydrolase L1 gene in human airway epithelium of cigarette smokers (2006), Cancer Res., 66, 10729-10740.
[Miyoshi 2006] Miyoshi, Y.; Nakayama, S.; Torikoshi, Y.; Tanaka, S.; Ishihara, H.; Taguchi, T.; Tamaki, Y.; Noguchi, S. High expression of ubiquitin carboxy-terminal hydrolase-L1 and -L3 mRNA predicts early recurrence in patients with invasive breast cancer (2006), Cancer Sci., 97, 523-529.
[Lansbury 2006] Lansbury, P.T. Improving synaptic function in a mouse model of AD (2006), Cell, 126, 655-657.
[Bifsha 2007] Bifsha, P.; Landry, K.; Ashmarina, L.; Durand, S.; Seyrantepe, V.; Trudel, S.; Quiniou, C.; Chemtob, S.; Xu, Y.; Gravel, R.A.; Sladek, R.; Pshezhetsky, A.V. Altered gene expression in cells from patients with lysosomal storage disorders suggests impairment of the ubiquitin pathway (2007), Cell Death Differ., 14, 511-523.
[Roth 2007] Roth, G.; Freund, S.; Moehrle, B.; Woellner, K.; Bruenjes, J.; Gauglitz, G.; Wiesmueller, K.H.; Jung, G. Ubiquitin binds to a short peptide segment of hydrolase UCH-L3: a study by FCS, RIfS, ITC and NMR (2007), Chembiochem, 8, 323-331.
[Gong 2007] Gong, B.; Leznik, E. The role of ubiquitin C-terminal hydrolase L1 in neurodegenerative disorders (2007), Drug News Perspect., 20, 365-370.
[Kabuta 2008] Kabuta, T.; Setsuie, R.; Mitsui, T.; Kinugawa, A.; Sakurai, M.; Aoki, S.; Uchida, K.; Wada, K. Aberrant molecular properties shared by familial Parkinsons disease-associated mutant UCH-L1 and carbonyl-modified UCH-L1 (2008), Hum. Mol. Genet., 17, 1482-1496.
[Meray 2007] Meray, R.K.; Lansbury, P.T. Reversible monoubiquitination regulates the Parkinson disease-associated ubiquitin hydrolase UCH-L1 (2007), J. Biol. Chem., 282, 10567-10575.
[Toda 2007] Toda, T.; Nakamura, M.; Morisawa, H.; Hirota, M. Proteomic identification of oxidative-stress-reporting biomarkers differentially secreted from human neuroblastoma SH-SY5Y cells (2007), J. Electrophor., 51, 21-26.
[Rolen 2006] Rolen, U.; Kobzeva, V.; Gasparjan, N.; Ovaa, H.; Winberg, G.; Kisseljov, F.; Masucci, M.G. Activity profiling of deubiquitinating enzymes in cervical carcinoma biopsies and cell lines (2006), Mol. Carcinog., 45, 260-269.
[Yao 2006] Yao, T.; Song, L.; Xu, W.; DeMartino, G.N.; Florens, L.; Swanson, S.K.; Washburn, M.P.; Conaway, R.C.; Conaway, J.W.; Cohen, R.E. Proteasome recruitment and activation of the Uch37 deubiquitinating enzyme by Adrm1 (2006), Nat. Cell Biol., 8, 994-1002.
[Raichur 2006] Raichur, A.; Vali, S.; Gorin, F. Dynamic modeling of alpha-synuclein aggregation for the sporadic and genetic forms of Parkinsons disease (2006), Neuroscience, 142, 859-870.
[Carmine Belin 2007] Carmine Belin, A.; Westerlund, M.; Bergman, O.; Nissbrandt, H.; Lind, C.; Sydow, O.; Galter, D. S18Y in ubiquitin carboxy-terminal hydrolase L1 (UCH-L1) associated with decreased risk of Parkinsons disease in Sweden (2007), Parkinsonism Relat. Disord., 13, 295-298.
[Ha 2006] Ha, M.K.; Soo Cho, J.; Baik, O.R.; Lee, K.H.; Koo, H.S.; Chung, K.Y. Caenorhabditis elegans as a screening tool for the endothelial cell-derived putative aging-related proteins detected by proteomic analysis (2006), Proteomics, 6, 3339-3351.
[Drag 2008] Drag, M.; Mikolajczyk, J.; Bekes, M.; Reyes-Turcu, F.E.; Ellman, J.A.; Wilkinson, K.D.; Salvesen, G.S. Positional-scanning fluorigenic substrate libraries reveal unexpected specificity determinants of DUBs (deubiquitinating enzymes) (2008), Biochem. J., 415, 367-375.
[Tanaka 2008] Tanaka, T.; Kuramitsu, Y.; Fujimoto, M.; Naito, S.; Oka, M.; Nakamura, K. Downregulation of two isoforms of ubiquitin carboxyl-terminal hydrolase isozyme L1 correlates with high metastatic potentials of human SN12C renal cell carcinoma cell clones (2008), Electrophoresis, 29, 2651-2659.
[Yu 2008] Yu, J.; Tao, Q.; Cheung, K.F.; Jin, H.; Poon, F.F.; Wang, X.; Li, H.; Cheng, Y.Y.; Roecken, C.; Ebert, M.P.; Chan, A.T.; Sung, J.J. Epigenetic identification of ubiquitin carboxyl-terminal hydrolase L1 as a functional tumor suppressor and biomarker for hepatocellular carcinoma and other digestive tumors (2008), Hepatology, 48, 508-518.
[Wang 2008] Wang, W.J.; Li, Q.Q.; Xu, J.D.; Cao, X.X.; Li, H.X.; Tang, F.; Chen, Q.; Yang, J.M.; Xu, Z.D.; Liu, X.P. Over-expression of ubiquitin carboxy terminal hydrolase-L1 induces apoptosis in breast cancer cells (2008), Int. J. Oncol., 33, 1037-1045.
[Enesa 2008] Enesa, K.; Zakkar, M.; Chaudhury, H.; Luong, l.e..A.; Rawlinson, L.; Mason, J.C.; Haskard, D.O.; Dean, J.L.; Evans, P.C. NF-kappaB suppression by the deubiquitinating enzyme Cezanne: a novel negative feedback loop in pro-inflammatory signaling (2008), J. Biol. Chem., 283, 7036-7045.
[Rolen 2009] Rolen, U.; Freda, E.; Xie, J.; Pfirmann, T.; Frisan, T.; Masucci, M.G. The Ubiquitin C-terminal Hydrolase UCH-L1 regulates B-cell proliferation and integrin activation (2009), J. Cell. Mol. Med., 13, 1666-1678.
[Meyer-Schwesinger 2009] Meyer-Schwesinger, C.; Meyer, T.N.; Muenster, S.; Klug, P.; Saleem, M.; Helmchen, U.; Stahl, R.A. A new role for the neuronal ubiquitin C-terminal hydrolase-L1 (UCH-L1) in podocyte process formation and podocyte injury in human glomerulopathies (2009), J. Pathol., 217, 452-464.
[Misaghi 2009] Misaghi, S.; Ottosen, S.; Izrael-Tomasevic, A.; Arnott, D.; Lamkanfi, M.; Lee, J.; Liu, J.; ORourke, K.; Dixit, V.M.; Wilson, A.C. Association of C-terminal ubiquitin hydrolase BAP1 with cell cycle regulator HCF-1 (2009), Mol. Cell. Biol., 29, 2181-2192.
[Yao 2008] Yao, T.; Song, L.; Jin, J.; Cai, Y.; Takahashi, H.; Swanson, S.K.; Washburn, M.P.; Florens, L.; Conaway, R.C.; Cohen, R.E.; Conaway, J.W. Distinct modes of regulation of the Uch37 deubiquitinating enzyme in the proteasome and in the Ino80 chromatin-remodeling complex (2008), Mol. Cell, 31, 909-917.
[Setsuie 2009] Setsuie, R.; Sakurai, M.; Sakaguchi, Y.; Wada, K. Ubiquitin dimers control the hydrolase activity of UCH-L3 (2009), Neurochem. Int., 54, 314-321.
[Kim 2009] Kim, H.J.; Kim, Y.M.; Lim, S.; Nam, Y.K.; Jeong, J.; Kim, H.J.; Lee, K.J. Ubiquitin C-terminal hydrolase-L1 is a key regulator of tumor cell invasion and metastasis (2009), Oncogene, 28, 117-127.
[Nishio 2009] Nishio, K.; Kim, S.W.; Kawai, K.; Mizushima, T.; Yamane, T.; Hamazaki, J.; Murata, S.; Tanaka, K.; Morimoto, Y. Crystal structure of the de-ubiquitinating enzyme UCH37 (human UCH-L5) catalytic domain (2009), Biochem. Biophys. Res. Commun., 390, 855-860.
[Fang 2010] Fang, Y.; Fu, D.; Shen, X.Z. The potential role of ubiquitin C-terminal hydrolases in oncogenesis (2010), Biochim. Biophys. Acta, 1806, 1-6.
[Andersson 2009] Andersson, F.I.; Jackson, S.E.; Hsu, S.T. Backbone assignments of the 26 kDa neuron-specific ubiquitin carboxyl-terminal hydrolase L1 (UCH-L1) (2009), Biomol. NMR Assign., 4, 41-43.
[Weber 2009] Weber, B.; Schaper, C.; Wang, Y.; Scholz, J.; Bein, B. Interaction of the ubiquitin carboxyl terminal esterase L1 with alpha(2)-adrenergic receptors inhibits agonist-mediated p44/42 MAP kinase activation (2009), Cell. Signal., 21, 1513-1521.
[Li 2010] Li, L.; Tao, Q.; Jin, H.; van Hasselt, A.; Poon, F.F.; Wang, X.; Zeng, M.S.; Jia, W.H.; Zeng, Y.X.; Chan, A.T.; Cao, Y. The tumor suppressor UCHL1 forms a complex with p53/MDM2/ARF to promote p53 signaling and is frequently silenced in nasopharyngeal carcinoma (2010), Clin. Cancer Res., 16, 2949-2958.
[Wu 2010] Wu, Y.R.; Chen, C.M.; Chen, Y.C.; Chao, C.Y.; Ro, L.S.; Fung, H.C.; Hsiao, Y.C.; Hu, F.J.; Lee-Chen, G.J. Ubiquitin specific proteases USP24 and USP40 and ubiquitin thiolesterase UCHL1 polymorphisms have synergic effect on the risk of Parkinsons disease among Taiwanese (2010), Clin. Chim. Acta, 411, 955-958.
[Papa 2010] Papa, L.; Akinyi, L.; Liu, M.C.; Pineda, J.A.; Tepas, J.J.; Oli, M.W.; Zheng, W.; Robinson, G.; Robicsek, S.A.; Gabrielli, A.; Heaton, S.C.; Hannay, H.J.; Demery, J.A.; Brophy, G.M.; Layon, J.; Robertson, C.S.; Hayes, R.L.; Wang, K.K. Ubiquitin C-terminal hydrolase is a novel biomarker in humans for severe traumatic brain injury (2010), Crit. Care Med., 38, 138-144.
[Henderson 2010] Henderson, M.J.; Vij, N.; Zeitlin, P.L. Ubiquitin C-terminal hydrolase-L1 protects cystic fibrosis transmembrane conductance regulator from early stages of proteasomal degradation (2010), J. Biol. Chem., 285, 11314-11325.
[Kang 2010] Kang, X.; Sun, L.; Guo, K.; Shu, H.; Yao, J.; Qin, X.; Liu, Y. Serum protein biomarkers screening in HCC patients with liver cirrhosis by ICAT-LC-MS/MS (2010), J. Cancer Res. Clin. Oncol., 136, 1151-1159.
[Ma 2010] Ma, Y.; Zhao, M.; Zhong, J.; Shi, L.; Luo, Q.; Liu, J.; Wang, J.; Yuan, X.; Huang, C. Proteomic profiling of proteins associated with lymph node metastasis in colorectal cancer (2010), J. Cell. Biochem., 110, 1512-1519.
[Lewis 2010] Lewis, S.B.; Wolper, R.; Chi, Y.Y.; Miralia, L.; Wang, Y.; Yang, C.; Shaw, G. Identification and preliminary characterization of ubiquitin C terminal hydrolase 1 (UCHL1) as a biomarker of neuronal loss in aneurysmal subarachnoid hemorrhage (2010), J. Neurosci. Res., 88, 1475-1484.
[Seliger 2009a] Seliger, B.; Handke, D.; Schabel, E.; Bukur, J.; Lichtenfels, R.; Dammann, R. Epigenetic control of the ubiquitin carboxyl terminal hydrolase 1 in renal cell carcinoma (2009), J. Transl. Med., 7, 90.
[Iizuka 2010] Iizuka, N.; Okamoto, K.; Matsushita, R.; Kimura, M.; Nagai, K.; Arito, M.; Kurokawa, M.S.; Masuko, K.; Suematsu, N.; Hirohata, S.; Kato, T. Identification of autoantigens specific for systemic lupus erythematosus with central nervous system involvement (2010), Lupus, 19, 717-726.
[Zetterberg 2010] Zetterberg, M.; Sjoelander, A.; von Otter, M.; Palmer, M.S.; Landgren, S.; Minthon, L.; Wallin, A.; Andreasen, N.; Blennow, K.; Zetterberg, H. Ubiquitin carboxy-terminal hydrolase L1 (UCHL1) S18Y polymorphism in Alzheimers disease (2010), Mol. Neurodegener., 5, 11.
[Mitsui 2010] Mitsui, T.; Hirayama, K.; Aoki, S.; Nishikawa, K.; Uchida, K.; Matsumoto, T.; Kabuta, T.; Wada, K. Identification of a novel chemical potentiator and inhibitors of UCH-L1 by in silico drug screening (2010), Neurochem. Int., 56, 679-686.
[Bheda 2009a] Bheda, A.; Yue, W.; Gullapalli, A.; Whitehurst, C.; Liu, R.; Pagano, J.S.; Shackelford, J. Positive reciprocal regulation of ubiquitin C-terminal hydrolase L1 and beta-catenin/TCF signaling (2009), PLoS ONE, 4, e5955.
[Liu 2009b] Liu, Z.; Meray, R.K.; Grammatopoulos, T.N.; Fredenburg, R.A.; Cookson, M.R.; Liu, Y.; Logan, T.; Lansbury, P.T. Membrane-associated farnesylated UCH-L1 promotes alpha-synuclein neurotoxicity and is a therapeutic target for Parkinsons disease (2009), Proc. Natl. Acad. Sci. USA, 106, 4635-4640.
[Koharudin 2010] Koharudin, L.M.; Liu, H.; Di Maio, R.; Kodali, R.B.; Graham, S.H.; Gronenborn, A.M. Cyclopentenone prostaglandin-induced unfolding and aggregation of the Parkinson disease-associated UCH-L1 (2010), Proc. Natl. Acad. Sci. USA, 107, 6835-6840.
[Boudreaux 2010] Boudreaux, D.A.; Maiti, T.K.; Davies, C.W.; Das, C. Ubiquitin vinyl methyl ester binding orients the misaligned active site of the ubiquitin hydrolase UCHL1 into productive conformation (2010), Proc. Natl. Acad. Sci. USA, 107, 9117-9122.
[Day 2010] Day, I.N.; Thompson, R.J. UCHL1 (PGP 9.5): neuronal biomarker and ubiquitin system protein (2010), Prog. Neurobiol., 90, 327-362.
[Seliger 2009b] Seliger, B.; Dressler, S.P.; Wang, E.; Kellner, R.; Recktenwald, C.V.; Lottspeich, F.; Marincola, F.M.; Baumgaertner, M.; Atkins, D.; Lichtenfels, R. Combined analysis of transcriptome and proteome data as a tool for the identification of candidate biomarkers in renal cell carcinoma (2009), Proteomics, 9, 1567-1581.
[Song 2014] Song, H.M.; Lee, J.E.; Kim, J.H. Ubiquitin C-terminal hydrolase-L3 regulates EMT process and cancer metastasis in prostate cell lines (2014), Biochem. Biophys. Res. Commun., 452, 722-727.
[Davies 2012] Davies, C.W.; Chaney, J.; Korbel, G.; Ringe, D.; Petsko, G.A.; Ploegh, H.; Das, C. The co-crystal structure of ubiquitin carboxy-terminal hydrolase L1 (UCHL1) with a tripeptide fluoromethyl ketone (Z-VAE(OMe)-FMK) (2012), Bioorg. Med. Chem. Lett., 22, 3900-3904.
[Zheng 2015] Zheng, S.; Qiao, G.; Min, D.; Zhang, Z.; Lin, F.; Yang, Q.; Feng, T.; Tang, L.; Sun, Y.; Zhao, H.; Li, H.; Yu, W.; Yang, Y.; Shen, Z.; Yao, Y. Heterogeneous expression and biological function of ubiquitin carboxy-terminal hydrolase-L1 in osteosarcoma (2015), Cancer Lett., 359, 36-46.
[Pang 2014] Pang, L.; Wu, Y.; Dong, N.; Xu, D.H.; Wang, D.W.; Wang, Z.H.; Li, X.L.; Bian, M.; Zhao, H.J.; Liu, X.L.; Zhang, N. Elevated serum ubiquitin C-terminal hydrolase-L1 levels in patients with carbon monoxide poisoning (2014), Clin. Biochem., 47, 72-76.
[Chipumuro 2012] Chipumuro, E.; Henriksen, M. The ubiquitin hydrolase USP22 contributes to 3'-end processing of JAK-STAT-inducible genes (2012), FASEB J., 26, 842-854.
[Boudreaux 2012] Boudreaux, D.A.; Chaney, J.; Maiti, T.K.; Das, C. Contribution of active site glutamine to rate enhancement in ubiquitin C-terminal hydrolases (2012), FEBS J., 279, 1106-1118.
[Kabuta 2013] Kabuta, T.; Mitsui, T.; Takahashi, M.; Fujiwara, Y.; Kabuta, C.; Konya, C.; Tsuchiya, Y.; Hatanaka, Y.; Uchida, K.; Hohjoh, H.; Wada, K. Ubiquitin C-terminal hydrolase L1 (UCH-L1) acts as a novel potentiator of cyclin-dependent kinases to enhance cell proliferation independently of its hydrolase activity (2013), J. Biol. Chem., 288, 12615-12626.
[Bishop 2014] Bishop, P.; Rubin, P.; Thomson, A.R.; Rocca, D.; Henley, J.M. The ubiquitin C-terminal hydrolase L1 (UCH-L1) C terminus plays a key role in protein stability, but its farnesylation is not required for membrane association in primary neurons (2014), J. Biol. Chem., 289, 36140-36149.
[Diaz-Arrastia 2014] Diaz-Arrastia, R.; Wang, K.K.; Papa, L.; Sorani, M.D.; Yue, J.K.; Puccio, A.M.; McMahon, P.J.; Inoue, T.; Yuh, E.L.; Lingsma, H.F.; Maas, A.I.; Valadka, A.B.; Okonkwo, D.O.; Manley, G.T.; Manley, G.T. Acute biomarkers of traumatic brain injury: relationship between plasma levels of ubiquitin C-terminal hydrolase-L1 and glial fibrillary acidic protein (2014), J. Neurotrauma, 31, 19-25.
[Song 2018] Song, I.K.; Kim, H.J.; Magesh, V.; Lee, K.J. Ubiquitin C-terminal hydrolase-L1 plays a key role in angiogenesis by regulating hydrogen peroxide generated by NADPH oxidase 4 (2018), Biochem. Biophys. Res. Commun., 495, 1567-1572 .
[Bishop 2016] Bishop, P.; Rocca, D.; Henley, J.M. Ubiquitin C-terminal hydrolase L1 (UCH-L1) structure, distribution and roles in brain function and dysfunction (2016), Biochem. J., 473, 2453-2462 .
[Kang 2018] Kang, S.J.; Kim, J.S.; Park, S.M. Ubiquitin C-terminal hydrolase L1 regulates lipid raft-dependent endocytosis (2018), Exp. Neurobiol., 27, 377-386 .
[Wang 2016] Wang, W.; Zou, L.; Zhou, D.; Zhou, Z.; Tang, F.; Xu, Z.; Liu, X. Overexpression of ubiquitin carboxyl terminal hydrolase-L1 enhances multidrug resistance and invasion/metastasis in breast cancer by activating the MAPK/Erk signaling pathway (2016), Mol. Carcinog., 55, 1329-1342 .
[Toliczenko-Bernatowicz 2018] Toliczenko-Bernatowicz, D.; Matuszczak, E.; Tylicka, M.; Szymanska, B.; Komarowska, M.; Gorodkiewicz, E.; Debek, W.; Hermanowicz, A. Overexpression of ubiquitin carboxyl-terminal hydrolase 1 (UCHL1) in boys with cryptorchidism (2018), PLoS ONE, 13, e0191806 .
[Nan 2016] Nan, L.; Jacko, A.M.; Tan, J.; Wang, D.; Zhao, J.; Kass, D.J.; Ma, H.; Zhao, Y. Ubiquitin carboxyl-terminal hydrolase-L5 promotes TGFbeta-1 signaling by de-ubiquitinating and stabilizing Smad2/Smad3 in pulmonary fibrosis (2016), Sci. Rep., 6, 33116 .
[Sivakumar 2021] Sivakumar, D.; Stein, M. Binding of SARS-CoV covalent non-covalent inhibitors to the SARS-CoV-2 papain-like protease and ovarian tumor domain deubiquitinases (2021), Biomolecules, 11, 802 .